A compound

Properties:
  Formula: C27H44O6
  Exact mass: 464.3138
  Mol weight: 464.63

Reactions:
  3-Dehydroecdysone + NADH + H+ <=> this compound + NAD+ (R08140, EC 1.1.1.-)

Pathways:
  Insect hormone biosynthesis (map00981)

The compound described above: 3-Epiecdysone
KEGG compound C16496

Cross-references:
  PubChem: 47205792
  ChEBI: 80531
  NIKKAJI: J39.049F
